colicin-E9 (EC 3.1.21.1): catalytic mechanism

Colicin E9 from Escherichia coli is a non-specific endonuclease. This extracellular toxin is secreted by strains of Escherichia coli to kill competing bacteria. It kills the cell by enzymatic cleavage of nucleic acids once it has entered the cell. Since colicin E9 is non-specific, it can hydrolyse both single and double stranded DNA.
Reference protein: Colicin-E9 immunity protein, imm (P13479) of Escherichia coli; Colicin-E9, col (P09883) of Escherichia coli
Reaction: single-stranded DNA (CHEBI:9160) + water (CHEBI:15377) => 2'-deoxynucleoside 3'-monophosphate(2-) (CHEBI:131705) + 5'-end 2'-deoxyribonucleotide(2-) residue (CHEBI:136412) + hydron (CHEBI:15378)

Catalytic residues:
- Glu548 (Glu100 in PDB 1fr2 chain B, CATH 3.90.540.10): electrostatic stabiliser
- His575 (His127 in PDB 1fr2 chain B, CATH 3.90.540.10): metal ligand
- His579 (His131 in PDB 1fr2 chain B, CATH 3.90.540.10): metal ligand
- Arg544 (Arg96 in PDB 1fr2 chain B, CATH 3.90.540.10): electrostatic stabiliser
- His550 (His102 in PDB 1fr2 chain B, CATH 3.90.540.10): metal ligand
- His551 (His103 in PDB 1fr2 chain B, CATH 3.90.540.10): increase nucleophilicity, proton acceptor, proton donor
- Arg453 (Arg5 in PDB 1fr2 chain B, CATH 3.90.540.10): electrostatic stabiliser

Mechanism proposal 1 (rating 2 of 3): His 103 acts as a general base by abstracting a proton from a water molecule, activating it for nucleophilic attack on the scissile phosphorus atom. This leads to a penta-covalent intermediate being formed. The Zn ion activates a water molecule so it will donate a proton to the 3' hydroxyl leaving group. The intermediate then collapses forming the products.
Step 1. His551 activates a water molecule allowing the water to perform a nucleophilic attack on the scissile phosphate group. This leads to a penta-covalent intermediate being formed which is stabilized by Arg453. After this has occurred a second water molecule replaces His579 in its coordination to the Zn ion.
Step 2. The second water molecule is activated by the Zn ion allowing it to transfer a proton to the 3' hydroxyl leaving group. This proton transfer facilitates the collapse of the intermediate and the formation of the products.
Step 3. In this inferred reaction step His551 donates a proton to the hydroxide ion to regenerate the active site.
Chemical components: bimolecular nucleophilic addition, inferred reaction step, overall product formed, native state of enzyme regenerated, coordination to a metal ion, heterolysis, overall reactant used, decoordination from a metal ion, proton transfer
References: Mechanism and cleavage specificity of the H-N-H endonuclease colicin E9 (PMID:11733993); Structure-based analysis of the metal-dependent mechanism of H-N-H endonucleases. (PMID:15190054)
